REST (RE1 silencing transcription factor)
Homo sapiens, OmniPath curated transcription factor targets

Targets, with the resources that list them (470):
- ABCB4: ENCODE-distal
- ACAN: ENCODE-distal
- ACAP1: ENCODE-distal
- ACSM3: ENCODE-distal
- ACTL6B: ENCODE-proximal
- ADCYAP1: CollecTRI, ENCODE-proximal, GEREDB; PMID 15056938
- ADH6: ENCODE-distal
- AGT: ENCODE-distal
- AKR1C1: ENCODE-distal
- AKT2: ENCODE-proximal
- ALK: DoRothEA, ENCODE-proximal, ReMap
- AMER3: ENCODE-proximal
- ANG: ENCODE-distal
- ANK1: DoRothEA, ENCODE-proximal, ReMap
- ANKRD13B: ENCODE-proximal
- ANKRD30BL: ENCODE-proximal
- ANKRD34C: ENCODE-proximal
- AOC3 (amine oxidase copper containing 3): ENCODE-distal
- AP3B2: DoRothEA, ENCODE-proximal, HOCOMOCO, JASPAR, ReMap
- APOH: ENCODE-distal
- AR: CollecTRI, DoRothEA, TRRUST; PMID 24163104
- ASCL1: ENCODE-distal
- ASPHD1: ENCODE-proximal
- ASPSCR1: ENCODE-distal
- ATP6V1B2: ENCODE-proximal
- AVP (arginine vasopressin): CollecTRI, DoRothEA, ExTRI, NTNU.Curated, TRRUST; PMID 10537286, 12220737
- BARHL1: DoRothEA, ENCODE-proximal, HOCOMOCO, JASPAR, ReMap
- BCL2A1: ENCODE-distal
- BDNF: CollecTRI, DoRothEA, ENCODE-proximal, ExTRI, HOCOMOCO, JASPAR, KEGG, NTNU.Curated, Pavlidis2021, ReMap, SIGNOR, TRRUST; PMID 11779185, 17041593, 18075316, 18518926, 20126541, 21832040, 23145961, 23151521
- BICDL1: DoRothEA, ENCODE-proximal, ReMap
- BIN1: ENCODE-distal
- BPIFA3: ENCODE-proximal
- BRCA1: ENCODE-distal
- BRINP1: CollecTRI, DoRothEA, ENCODE-proximal, ExTRI, GEREDB, NTNU.Curated, ReMap, TFactS; PMID 15857687
- BSN: ENCODE-proximal
- BSX: CollecTRI, ENCODE-proximal, ExTRI, NTNU.Curated, Pavlidis2021; PMID 17944879
- C19orf73: ENCODE-proximal
- C3: ENCODE-distal
- CA4: ENCODE-proximal
- CA5A: ENCODE-distal
- CABP1: ENCODE-proximal
- CACNA1B: DoRothEA, ENCODE-proximal, ReMap
- CACNA1H: CollecTRI, DoRothEA, ExTRI, NTNU.Curated, Pavlidis2021, ReMap, TRRUST; PMID 19342457, 22431737
- CACNG3: ENCODE-proximal
- CACNG4: ENCODE-distal
- CADM3: ENCODE-proximal
- CADPS: DoRothEA, ENCODE-proximal, HOCOMOCO, JASPAR, ReMap
- CALB1: CollecTRI, ENCODE-proximal, TFactS
- CARD8: ENCODE-distal
- CARMIL3: ENCODE-proximal
- CARTPT: CollecTRI, DoRothEA, DoRothEA-A, ENCODE-proximal, ExTRI, HOCOMOCO, JASPAR, NTNU.Curated, PAZAR, SIGNOR, TRRUST; PMID 18485095, 23086924
- CASKIN2: ENCODE-proximal
- CASP14: ENCODE-distal
- CCAR2: ENCODE-proximal
- CCL14: ENCODE-distal
- CCNP: ENCODE-proximal
- CCR7: ENCODE-distal
- CD59: CollecTRI, DoRothEA, TRRUST; PMID 20421646
- CD7 (CD7 molecule): ENCODE-distal
- CDH23: DoRothEA, ENCODE-proximal, HOCOMOCO, JASPAR, ReMap
- CELF3: ENCODE-proximal
- CELF4 (CUGBP Elav-like family member 4): DoRothEA, ENCODE-proximal, ReMap
- CELF6: ENCODE-proximal
- CELSR3: CollecTRI, DoRothEA, ENCODE-proximal, ExTRI, NTNU.Curated, ReMap; PMID 25113559
- CEMIP: ENCODE-distal, ENCODE-proximal
- CFP: ENCODE-proximal
- CHAT (choline O-acetyltransferase): CollecTRI, DoRothEA, ENCODE-proximal, ExTRI, NTNU.Curated, ReMap; PMID 8969196
- CHGA: CollecTRI, DoRothEA, ENCODE-proximal, GEREDB, NTNU.Curated, ReMap, TRRUST; PMID 17064356, 19118055, 22449227
- CHGB: CollecTRI, DoRothEA, ENCODE-proximal, TRRUST; PMID 19118055
- CHPF: ENCODE-proximal
- CHRM4: CollecTRI, DoRothEA, ENCODE-proximal, ExTRI, NTNU.Curated, ReMap; PMID 9038202
- CHRNB1: ENCODE-distal
- CHRNB2 (cholinergic receptor nicotinic beta 2 subunit): CollecTRI, DoRothEA, ENCODE-proximal, HOCOMOCO, JASPAR, PAZAR, ReMap, TFactS; PMID 8790425
- CHRNG: ENCODE-distal
- CHST8: DoRothEA, ENCODE-proximal, HOCOMOCO, JASPAR, ReMap
- CKM: ENCODE-distal
- CLVS1: ENCODE-proximal
- CNGA3: ENCODE-proximal
- CNRIP1 (cannabinoid receptor interacting protein 1): ENCODE-proximal
- CNTNAP2: DoRothEA, ENCODE-proximal, HOCOMOCO, JASPAR, ReMap
- CNTNAP5: ENCODE-proximal
- CPLX1 (complexin 1): ENCODE-proximal
- CPLX2: DoRothEA, ENCODE-proximal, ReMap
- CPLX3 (complexin 3): ENCODE-proximal
- CPN2: ENCODE-distal
- CPNE4: ENCODE-proximal
- CPNE9: ENCODE-proximal
- CREB3L1 (cAMP responsive element binding protein 3 like 1): ENCODE-distal
- CRH: CollecTRI, ENCODE-proximal, ExTRI, GEREDB, NTNU.Curated; PMID 11278361, 19846118, 20071535
- CTXN2: ENCODE-proximal
- CYB5R4: ENCODE-proximal
- CYP11B1: CollecTRI, ExTRI, NTNU.Curated, PAZAR, TFactS; PMID 19342457, 8790425
- DAD1: ENCODE-distal
- DAXX: ENCODE-proximal
- DGAT1 (diacylglycerol O-acyltransferase 1): ENCODE-proximal
- DISP2: ENCODE-proximal
- DISP3: DoRothEA, ENCODE-proximal, ReMap
- DLK1: ENCODE-distal
- DLL3: ENCODE-proximal
- DMPK: ENCODE-distal
- DNER: ENCODE-proximal
- DNMT3A: DoRothEA, ENCODE-proximal, ReMap
- DPEP1: ENCODE-distal
- DPP10: ENCODE-proximal
- DPYSL4: DoRothEA, ENCODE-proximal, ReMap
- DRD2: DoRothEA, ENCODE-proximal, ReMap
- DRD3: ENCODE-proximal
- DUT: ENCODE-proximal
- DYRK1A: CollecTRI, DoRothEA, ExTRI, NTNU.Curated, Pavlidis2021, TRRUST; PMID 21252229
- DYRK1B: ENCODE-proximal
- E2F4: ENCODE-proximal
- EBI3 (Epstein-Barr virus induced 3): ENCODE-distal
- ECD (ecdysoneless cell cycle regulator): ENCODE-distal
- ECSIT: ENCODE-proximal
- EDN1: ENCODE-distal
- EID2: ENCODE-proximal
- EID2B: ENCODE-proximal
- EIF6: ENCODE-proximal
- ELAVL2: ENCODE-proximal
- ELAVL3 (ELAV like RNA binding protein 3): DoRothEA, ENCODE-proximal, HOCOMOCO, JASPAR, ReMap
- ELOVL2: ENCODE-distal
- EPHA10: DoRothEA, ENCODE-proximal, ReMap
- ETFB: ENCODE-distal
- ETV4: ENCODE-distal
- EXOC3L1 (exocyst complex component 3 like 1): ENCODE-proximal
- FABP3: ENCODE-distal
- FAM24A: ENCODE-proximal
- FBL: ENCODE-proximal
- FBLL1: ENCODE-proximal
- FBXL15: ENCODE-proximal
- FGF1: ENCODE-distal
- FGF12: ENCODE-proximal
- FGL1: ENCODE-distal
- FITM1: ENCODE-distal
- FOXF1: ENCODE-distal
- FSTL5: ENCODE-proximal
- FUT3: ENCODE-distal
- FUT5: ENCODE-distal
- FUT6: ENCODE-distal
- FXYD1: ENCODE-distal
- G6PC1: ENCODE-distal
- GABRA1: ENCODE-proximal
- GABRB3: CollecTRI, DoRothEA, ENCODE-proximal, HOCOMOCO, JASPAR, TRRUST; PMID 22765836
- GABRD: CollecTRI, ENCODE-proximal, TFactS
- GABRG2: ENCODE-proximal
- GDAP1: ENCODE-proximal
- GDAP1L1: DoRothEA, ENCODE-proximal, ReMap
- GIT1 (GIT ArfGAP 1): ENCODE-proximal
- GJA10: ENCODE-proximal
- GJD2: CollecTRI, DoRothEA, ENCODE-proximal, ExTRI, GEREDB, NTNU.Curated, Pavlidis2021, TRRUST; PMID 14565956, 16262660
- GLRA1: CollecTRI, DoRothEA, DoRothEA-A, ENCODE-proximal, ExTRI, HOCOMOCO, JASPAR, NTNU.Curated, PAZAR, TFactS, TRRUST; PMID 12944912, 8790425
- GLRA2: ENCODE-proximal
- GLRA3: ENCODE-proximal
- GNA15: ENCODE-distal
- GNAO1: DoRothEA, ENCODE-proximal, ReMap
- GOLGA7B: ENCODE-proximal
- GPCPD1: ENCODE-distal
- GPR153: ENCODE-distal
- GPR158: ENCODE-proximal
- GPR18: ENCODE-distal
- GPR183: ENCODE-distal
- GPR26: ENCODE-proximal
- GPR6: DoRothEA, ENCODE-proximal, ReMap
- GPR78 (G protein-coupled receptor 78): ENCODE-proximal
- GPRC5C: ENCODE-distal
- GPRIN1: DoRothEA, ENCODE-proximal, HOCOMOCO, JASPAR, ReMap
- GPX2: ENCODE-distal
- GRAMD1A: ENCODE-distal
- GRIA2: CollecTRI, ENCODE-proximal, ExTRI, NTNU.Curated; PMID 10491605, 10792430, 16262660, 21948504, 9712644
- GRIN1: CollecTRI, DoRothEA, ENCODE-proximal, ExTRI, HOCOMOCO, JASPAR, NTNU.Curated, ReMap, TRRUST; PMID 10640675, 12425938, 12887696, 15950782, 18557703
- GRM1 (glutamate metabotropic receptor 1): ENCODE-proximal
- GRM2 (glutamate metabotropic receptor 2): ENCODE-proximal
- GRM4: DoRothEA, ENCODE-proximal, ReMap
- GSX1: ENCODE-proximal
- H1-1: ENCODE-distal
- H1-3: ENCODE-distal
- H1-6: ENCODE-distal
- H2AC6 (H2A clustered histone 6): ENCODE-distal
- H2AC8: ENCODE-distal
- H2BC5: ENCODE-distal
- H2BC6: ENCODE-distal
- H3C3: ENCODE-distal
- H4C9: ENCODE-distal
- HAMP: ENCODE-distal
- HAND2: ENCODE-proximal
- HCN1: CollecTRI, ExTRI, NTNU.Curated, SIGNOR; PMID 21905079
- HCN3: ENCODE-proximal
- HEPACAM (hepatic and glial cell adhesion molecule): ENCODE-distal
- HES3: DoRothEA, ENCODE-proximal, ReMap
- HEXD: ENCODE-proximal
- HHATL: ENCODE-proximal
- HLF: ENCODE-distal
- HNMT (histamine N-methyltransferase): ENCODE-distal
- HPCA (hippocalcin): DoRothEA, ENCODE-proximal, HOCOMOCO, JASPAR, ReMap
- HPN: ENCODE-distal
- HRH3: ENCODE-proximal
- HS3ST2: ENCODE-proximal
- HSH2D: ENCODE-distal
- HTR1A: CollecTRI, ENCODE-proximal, ExTRI, GEREDB, NTNU.Curated, PAZAR, Pavlidis2021, TFactS; PMID 14756806, 15534042
- HTR5A: ENCODE-proximal
- HYAL1: ENCODE-distal
- ICMT: ENCODE-proximal
- IGSF1 (immunoglobulin superfamily member 1): ENCODE-distal
- IKZF3: ENCODE-distal
- IL1RN (interleukin 1 receptor antagonist): ENCODE-distal
- INA: CollecTRI, DoRothEA, ENCODE-proximal, ExTRI, NTNU.Curated, Pavlidis2021, ReMap; PMID 19457133
- INSM2 (INSM transcriptional repressor 2): ENCODE-proximal
- IP6K3: ENCODE-distal
- ISLR: ENCODE-distal
- ISM2: ENCODE-distal
- ITGA5: ENCODE-distal
- ITIH2: ENCODE-distal
- ITPR1: ENCODE-distal
- KCNB1: DoRothEA, ENCODE-proximal, ReMap
- KCNC2: ENCODE-proximal
- KCNC3 (potassium voltage-gated channel subfamily C member 3): DoRothEA, ENCODE-proximal, ReMap
- KCNH4: ENCODE-proximal
- KCNH6: DoRothEA, ENCODE-proximal, ReMap
- KCNH7: ENCODE-proximal
- KCNK12: ENCODE-proximal
- KCNK3 (potassium two pore domain channel subfamily K member 3): DoRothEA, ENCODE-proximal, ReMap
- KCNN4: CollecTRI, DoRothEA, Pavlidis2021, TRRUST; PMID 16209944
- KCNQ2 (potassium voltage-gated channel subfamily Q member 2): CollecTRI, DoRothEA, ExTRI, NTNU.Curated, ReMap, TRRUST; PMID 20926649
- KCNQ3: CollecTRI, DoRothEA, ExTRI, NTNU.Curated, TRRUST; PMID 20926649
- KCNS2 (potassium voltage-gated channel modifier subfamily S member 2): DoRothEA, ENCODE-proximal, ReMap
- KREMEN2: ENCODE-proximal
- L1CAM: CollecTRI, DoRothEA, ENCODE-proximal, ExTRI, NTNU.Curated, PAZAR, ReMap, TFactS; PMID 20003413, 9298989, 8790425
- LBH: ENCODE-distal
- LEAP2 (liver enriched antimicrobial peptide 2): ENCODE-distal
- LGALS13: ENCODE-proximal
- LGALS16: ENCODE-proximal
- LHFPL4: ENCODE-proximal
- LHFPL5 (LHFPL tetraspan subfamily member 5): ENCODE-proximal
- LHX3: DoRothEA, ENCODE-proximal, HOCOMOCO, JASPAR, ReMap
- LIN28A: CollecTRI, DoRothEA, ENCODE-proximal, ExTRI, NTNU.Curated, ReMap, TRRUST; PMID 22532168
- LIPC: ENCODE-distal
- LRIT2: ENCODE-proximal
- LRP11: ENCODE-proximal
- LRRC24: ENCODE-proximal
- LRRC61: ENCODE-distal
- LYZ (lysozyme): ENCODE-distal
- MAB21L1: ENCODE-distal
- MAD2L1BP: ENCODE-proximal
- MAGEA9B: ENCODE-distal
- MANEAL: ENCODE-proximal
- MAP3K10 (mitogen-activated protein kinase kinase kinase 10): ENCODE-proximal
- MAPK11 (mitogen-activated protein kinase 11): ENCODE-proximal
- MAPK8IP1: CollecTRI, DoRothEA, ENCODE-proximal, ExTRI, HOCOMOCO, JASPAR, NTNU.Curated, ReMap; PMID 11585908
- MAPK8IP2: ENCODE-proximal
- MARCHF11: ENCODE-proximal
- MARCHF4: DoRothEA, ENCODE-proximal, ReMap
- MAST1: DoRothEA, ENCODE-proximal, ReMap
- MATCAP1: ENCODE-proximal
- MC1R: ENCODE-proximal
- MED29 (mediator complex subunit 29): ENCODE-proximal
- MEIS2: ENCODE-proximal
- MGLL: ENCODE-distal
- MIR7-3HG: ENCODE-proximal
- MMP24: ENCODE-proximal
- MOGAT2: ENCODE-distal
- MSC: ENCODE-distal
- MST1: ENCODE-distal
- MTCL3: DoRothEA, ENCODE-proximal, HOCOMOCO, JASPAR, ReMap
- MTRNR2L1: ENCODE-proximal
- MTRNR2L2 (MT-RNR2 like 2 (pseudogene)): ENCODE-proximal
- MTRNR2L8: ENCODE-proximal
- MTTP: ENCODE-distal
- MYH7: ENCODE-distal
- MYMK: ENCODE-distal
- MYO1A (myosin IA): ENCODE-proximal
- MYT1: DoRothEA, ENCODE-proximal, ReMap
- NALF1: ENCODE-proximal
- NAPSA: ENCODE-distal
- NDRG2: ENCODE-distal
- NEK6: ENCODE-distal
- NEUROD4: ENCODE-proximal
- NMBR: ENCODE-proximal
- NMNAT2: ENCODE-proximal
- NMS: ENCODE-proximal
- NOP53: ENCODE-distal
- NOTUM: ENCODE-distal
- NPAS4: CollecTRI, DoRothEA, ENCODE-proximal, Pavlidis2021, ReMap; PMID 24291638
- NPDC1: DoRothEA, ENCODE-proximal, HOCOMOCO, JASPAR, ReMap
- NPPB: CollecTRI, DoRothEA, ENCODE-proximal, ExTRI, GEREDB, HOCOMOCO, JASPAR, NTNU.Curated, ReMap; PMID 17011572, 17371849, 21199191
- NRP1: CollecTRI, DoRothEA, ExTRI, NTNU.Curated, TRRUST; PMID 16330548
- NRSN1 (neurensin 1): ENCODE-proximal
- NRXN1: DoRothEA, ENCODE-proximal, HOCOMOCO, JASPAR, ReMap
- NTM: ENCODE-distal
- NTSR2: ENCODE-proximal
- NXPH1: DoRothEA, ENCODE-proximal, HOCOMOCO, JASPAR, ReMap
- OGDHL (oxoglutarate dehydrogenase L): ENCODE-proximal
- OGFOD3: DoRothEA, ENCODE-proximal, ReMap
- OLFM3 (olfactomedin 3): ENCODE-proximal
- OPRM1: CollecTRI, DoRothEA, ENCODE-proximal, ExTRI, HOCOMOCO, JASPAR, NTNU.Curated, Pavlidis2021, TFactS, TRRUST; PMID 15322094, 17130167, 18284609, 18657578, 19913583
- OPTN: ENCODE-distal
- OR1E2: ENCODE-proximal
- OTOA (otoancorin): ENCODE-proximal
- P2RX6: ENCODE-proximal
- PAF1: ENCODE-proximal
- PAQR4: ENCODE-proximal
- PAX5: DoRothEA, ENCODE-proximal, ReMap
- PCDH8: DoRothEA, ENCODE-proximal, ReMap
- PCSK1: CollecTRI, DoRothEA, ENCODE-proximal, ReMap, TRRUST; PMID 19118055
- PCSK2: ENCODE-proximal
- PDE1C: ENCODE-distal
- PDE2A: DoRothEA, ENCODE-proximal, ReMap
- PDE4C: DoRothEA, ENCODE-proximal, ReMap
- PDE4D: DoRothEA, ENCODE-proximal, ReMap
- PDGFRB: ENCODE-distal
- PENK: CollecTRI, DoRothEA, ENCODE-proximal, SIGNOR, TRRUST; PMID 21832040
- PEX5L: ENCODE-proximal
- PHYHIPL: ENCODE-proximal
- PIGZ: ENCODE-distal
- PIK3CG: ENCODE-distal
- PLBD2: ENCODE-proximal
- PLCH2: DoRothEA, ENCODE-proximal, ReMap
- PLEKHG2: ENCODE-proximal
- POU4F2: DoRothEA, ENCODE-proximal, ReMap
- PPFIA3: DoRothEA, ENCODE-proximal, ReMap
- PPP1R15B: ENCODE-proximal
- PRG3: ENCODE-proximal
- PRKAR2B: ENCODE-distal
- PRLHR: CollecTRI, ENCODE-proximal, ExTRI, GEREDB, NTNU.Curated; PMID 12417311, 23284171
- PRMT1: ENCODE-distal
- PRMT8: DoRothEA, ENCODE-proximal, ReMap
- PRODH2: ENCODE-distal
- PRUNE2: ENCODE-proximal
- PSD (pleckstrin and Sec7 domain containing): DoRothEA, ENCODE-proximal, ReMap
- PSMC4: ENCODE-proximal
- PTGIR: ENCODE-distal
- PTGS1: ENCODE-distal
- PTPRC: ENCODE-distal
- PTPRH: ENCODE-proximal
- PTPRN: ENCODE-proximal
- PTPRN2: DoRothEA, ENCODE-proximal, ReMap
- QKI: ENCODE-distal
- QSOX2: ENCODE-proximal
- QTRT1: DoRothEA, ENCODE-proximal, ReMap
- RAB34 (RAB34, member RAS oncogene family): ENCODE-distal, ENCODE-proximal
- RAB37: ENCODE-proximal
- RAB39A: ENCODE-proximal
- RAB3C: ENCODE-proximal
- RAMP2: ENCODE-distal
- RAP1GAP (RAP1 GTPase activating protein): DoRothEA, ENCODE-proximal, ReMap
- RASAL3: ENCODE-distal
- RELL2: ENCODE-proximal
- RESP18: ENCODE-proximal
- REST: ENCODE-proximal
- RIPPLY2: ENCODE-proximal
- RNASE1: ENCODE-distal
- RNASE4: ENCODE-distal
- RND2: ENCODE-distal
- RNF126 (ring finger protein 126): ENCODE-distal
- RPH3A: DoRothEA, ENCODE-proximal, HOCOMOCO, JASPAR, ReMap
- RPL32: ENCODE-distal
- RPS16: ENCODE-proximal
- RTBDN: DoRothEA, ENCODE-proximal, ReMap
- RTEL1: ENCODE-proximal
- RTN2: ENCODE-distal, ENCODE-proximal
- RUNDC3A: ENCODE-proximal
- RXFP3: ENCODE-proximal
- SCAMP5: DoRothEA, ENCODE-proximal, HOCOMOCO, JASPAR, ReMap
- SCG2: CollecTRI, ENCODE-proximal, ExTRI, NTNU.Curated; PMID 16262660
- SCG3 (secretogranin III): CollecTRI, DoRothEA, ENCODE-proximal, TRRUST; PMID 19118055
- SCGN: ENCODE-proximal
- SCHIP1: ENCODE-proximal
- SCN3B: ENCODE-proximal
- SCRT1: DoRothEA, ENCODE-proximal, HOCOMOCO, JASPAR, ReMap
- SCRT2: DoRothEA, ENCODE-proximal, ReMap
- SEC14L5: ENCODE-proximal
- SEMA7A: ENCODE-distal
- SERPINF2: ENCODE-distal
- SEZ6: DoRothEA, ENCODE-proximal, HOCOMOCO, JASPAR, ReMap
- SEZ6L: DoRothEA, ENCODE-proximal, ReMap
- SEZ6L2: ENCODE-proximal
- SGK1: ENCODE-distal
- SH2B2: DoRothEA, ENCODE-proximal, ReMap
- SH2D3C: DoRothEA, ENCODE-proximal, HOCOMOCO, ReMap
- SHD: ENCODE-distal
- SHISA7 (shisa family member 7): ENCODE-proximal
- SHOX2: ENCODE-proximal
- SIGLEC10: ENCODE-proximal
- SKAP1 (src kinase associated phosphoprotein 1): ENCODE-distal
- SKOR1 (SKI family transcriptional corepressor 1): DoRothEA, ENCODE-proximal, ReMap
- SLC12A5: DoRothEA, ENCODE-proximal, ReMap
- SLC17A6: ENCODE-proximal
- SLC18A3: ENCODE-proximal
- SLC25A13: ENCODE-proximal
- SLC39A3: ENCODE-proximal
- SLC39A5: ENCODE-distal
- SLC6A5 (solute carrier family 6 member 5): ENCODE-proximal
- SLC7A14: DoRothEA, ENCODE-proximal, ReMap
- SLC7A7: ENCODE-distal
- SLC8A2: DoRothEA, ENCODE-proximal, HOCOMOCO, ReMap
- SLITRK1: ENCODE-proximal
- SMPD3: DoRothEA, ENCODE-proximal, ReMap
- SNAP25: CollecTRI, ENCODE-proximal, GEREDB; PMID 18385973
- SNTG1: DoRothEA, ENCODE-proximal, ReMap
- SOAT2: ENCODE-distal
- SPIRE2: ENCODE-proximal
- SPTBN4: DoRothEA, ENCODE-proximal, HOCOMOCO, JASPAR, ReMap
- SRRM3: DoRothEA, ENCODE-proximal, ReMap
- SRRM4: ENCODE-proximal
- SST: ENCODE-proximal
- ST8SIA3: ENCODE-proximal
- STAT1: CollecTRI, DoRothEA, ExTRI, NTNU.Curated, Pavlidis2021, TRRUST; PMID 23598529
- STAT5A: ENCODE-distal
- STMN3: DoRothEA, ENCODE-proximal, HOCOMOCO, JASPAR, ReMap
- STXBP5L: ENCODE-proximal
- SUPT5H: ENCODE-proximal
- SVOP: ENCODE-proximal
- SYN1: CollecTRI, DoRothEA, ENCODE-proximal, ExTRI, GEREDB, HOCOMOCO, JASPAR, NTNU.Curated, PAZAR, TFactS, TRRUST; PMID 11741002, 12492469, 15654842, 18692536, 20530487, 21693630, 23250796, 9756936 and 2 more
- SYNDIG1L: DoRothEA, ENCODE-proximal, HOCOMOCO, JASPAR, ReMap
- SYNJ1: ENCODE-proximal
- SYP: CollecTRI, ENCODE-proximal, ExTRI, GEREDB, NTNU.Curated, TFactS; PMID 12492469, 16247481, 16262660, 17064356, 18692536
- SYT14: ENCODE-proximal
- SYT4: CollecTRI, ENCODE-proximal, GEREDB; PMID 17064356
- SYT5: ENCODE-proximal
- TAC1: CollecTRI, DoRothEA, ExTRI, NTNU.Curated, PAZAR, TFactS, TRRUST; PMID 12220737, 17709376, 19246391, 21671725
- TAC3: CollecTRI, DoRothEA, ExTRI, NTNU.Curated, TRRUST; PMID 19539370
- TAS1R3: ENCODE-proximal
- TBX21: ENCODE-distal
- TBX5: ENCODE-distal
- TCF12 (transcription factor 12): ENCODE-distal
- TESC: ENCODE-distal
- TH: CollecTRI, DoRothEA, ExTRI, GEREDB, NTNU.Curated, PAZAR, TFactS, TRRUST; PMID 16764822
- THAP7: ENCODE-proximal
- TIMM50: ENCODE-proximal
- TMEM121B: ENCODE-proximal
- TMEM145: ENCODE-proximal
- TMEM151A (transmembrane protein 151A): DoRothEA, ENCODE-proximal, ReMap
- TMEM179: ENCODE-proximal
- TMEM181: DoRothEA, ENCODE-proximal, HOCOMOCO, JASPAR, ReMap
- TMEM196: ENCODE-proximal
- TMEM198: ENCODE-proximal
- TMEM216: ENCODE-proximal
- TMEM37: ENCODE-distal
- TMT1B: ENCODE-distal
- TNFRSF17: ENCODE-distal
- TNR: DoRothEA, ENCODE-proximal, ReMap
- TPH2: CollecTRI, DoRothEA, ENCODE-proximal, ExTRI, NTNU.Curated, Pavlidis2021, TRRUST; PMID 17613521
- TRIM50: ENCODE-distal
- TRIM67: ENCODE-proximal
- TRIM73: ENCODE-distal
- TRPC7: ENCODE-proximal
- TSEN54: ENCODE-proximal
- TTC39B: ENCODE-distal
- TTC9B (tetratricopeptide repeat domain 9B): ENCODE-proximal
- TUBB3: CollecTRI, DoRothEA, ENCODE-proximal, ExTRI, HOCOMOCO, JASPAR, NTNU.Curated, ReMap, TRRUST; PMID 15654842, 22159867, 22684772
- UBAC1 (UBA domain containing 1): DoRothEA, ENCODE-distal, ReMap
- UBE2Q1: ENCODE-proximal
- UCHL1: CollecTRI, DoRothEA, ExTRI, HTRI, HTRIdb, NTNU.Curated; PMID 17823282, 21210816
- UCN: ENCODE-proximal
- UNC13A: DoRothEA, ENCODE-proximal, ReMap
- UNC80 (unc-80 subunit of NALCN channel complex): ENCODE-proximal
- VGF: CollecTRI, DoRothEA, ENCODE-proximal, HOCOMOCO, JASPAR, ReMap, TRRUST; PMID 19118055
- VIP: CollecTRI, DoRothEA, ENCODE-proximal, ExTRI, GEREDB, HOCOMOCO, JASPAR, NTNU.Curated, PAZAR, TRRUST; PMID 15009665
- VPS13D: DoRothEA, ENCODE-distal, ReMap
- VSX1: ENCODE-proximal
- VWC2L: ENCODE-proximal
- XKR4: ENCODE-proximal
- XKR7: DoRothEA, ENCODE-proximal, ReMap
- YIF1A: ENCODE-proximal
- ZC3H18: DoRothEA, ENCODE-proximal, ReMap
- ZC3H7A: ENCODE-distal
- ZCCHC7: ENCODE-distal
- ZFP36: ENCODE-proximal
- ZNF23: ENCODE-proximal
- ZNF546: ENCODE-proximal
- ZNF579: ENCODE-proximal
